Bifunctional protein folC (folC, PA3111); also called Folylpolyglutamate synthase, Folylpoly-gamma-glutamate synthetase, FPGS, Tetrahydrofolylpolyglutamate synthase, Tetrahydrofolate synthase, Dihydrofolate synthase

Organism: Pseudomonas aeruginosa PAO1
General function: Involved in tetrahydrofolylpolyglutamate synthase activity
Specific function: Conversion of folates to polyglutamate derivatives

Reactions
7,8-Dihydropteroic acid + Adenosine triphosphate + L-Glutamic acid + L-Glutamate => Adenosine diphosphate + Phosphate + Hydrogen ion + 7,8-dihydrofolate monoglutamate + ADP + Dihydrofolic acid
a tetrahydrofolate-glutamate + L-Glutamate + Adenosine triphosphate => a tetrahydrofolate-glutamate + Phosphate + ADP
an N10-formyl-tetrahydrofolate + L-Glutamate + Adenosine triphosphate => an N10-formyl-tetrahydrofolate + ADP + Phosphate
a 5,10-methylene-tetrahydrofolate + L-Glutamate + Adenosine triphosphate => a 5,10-methylene-tetrahydrofolate + Phosphate + ADP
Adenosine triphosphate + tetrahydropteroyl-(gamma-Glu)(n) + L-Glutamate => ADP + Inorganic phosphate + tetrahydropteroyl-(gamma-Glu)(n+1)

Metabolites
7,8-Dihydropteroic acid; Adenosine triphosphate; ADP; Dihydrofolic acid; Hydrogen ion; Inorganic phosphate; L-Glutamate; Phosphate; Tetrahydrofolic acid; Tetrahydrofolyl-[Glu](2)

Gene Ontology
Function: acid-amino acid ligase activity; adenyl nucleotide binding; adenyl ribonucleotide binding; ATP binding; binding; catalytic activity; ligase activity; ligase activity, forming carbon-nitrogen bonds; nucleoside binding; purine nucleoside binding; tetrahydrofolylpolyglutamate synthase activity
Process: biosynthetic process; cellular aromatic compound metabolic process; cellular metabolic process; folic acid and derivative biosynthetic process; folic acid and derivative metabolic process; metabolic process